(R)-pantothenate biosynthesis in Mycobacterium tuberculosis (strain ATCC 25618 / H37Rv)

Class: Cofactor biosynthesis

Sub-pathway: (R)-pantoate from 3-methyl-2-oxobutanoate
Step 1 of 2: 3-methyl-2-oxobutanoate hydroxymethyltransferase, gene panB (Rv2225), UniProt P9WIL7, EC 2.1.2.11
  (6R)-5,10-methylene-5,6,7,8-tetrahydrofolate + 3-methyl-2-oxobutanoate + H2O = 2-dehydropantoate + (6S)-5,6,7,8-tetrahydrofolate [RHEA:11824] PMID:12515554
  Cofactors: Mg(2+), Co(2+), Zn(2+), Ni(2+), Ca(2+)
  Location: Cytoplasm
  Function: Catalyzes the reversible reaction in which hydroxymethyl group from 5,10-methylenetetrahydrofolate is transferred onto alpha-ketoisovalerate to form ketopantoate.
Step 2 of 2: 2-dehydropantoate 2-reductase, gene Rv2573, UniProt P9WIL1, EC 1.1.1.169
  (R)-pantoate + NADP(+) = 2-dehydropantoate + NADPH + H(+) [RHEA:16233]
  Location: Cytoplasm
  Evidence for the pathway: by similarity

Sub-pathway: beta-alanine from L-aspartate
Step 1 of 1: Aspartate 1-decarboxylase, gene panD (Rv3601c), UniProt P9WIL3, EC 4.1.1.11
  L-aspartate + H(+) = beta-alanine + CO2 [RHEA:19497] PMID:12182836
  Cofactors: pyruvate
  Location: Cytoplasm
  Evidence for the pathway: by sequence model

Sub-pathway: (R)-pantothenate from (R)-pantoate and beta-alanine
Step 1 of 1: Pantothenate synthetase, gene panC (Rv3602c), UniProt P9WIL5, EC 6.3.2.1
  (R)-pantoate + beta-alanine + ATP = (R)-pantothenate + AMP + diphosphate + H(+) [RHEA:10912] PMID:12717031
  Regulation: Pantothenate exhibits uncompetitive inhibition toward both D-pantoate and ATP, and non-competitive inhibition toward beta-alanine. AMPCPP exhibits competitive inhibition toward ATP, uncompetitive inhibition toward beta-alanine, and non-competitive inhibition toward D-pantoate. The enzyme is most active in the presence of magnesium or manganese. Other divalent cations (cobalt, nickel, zinc) are less effective.
  Location: Cytoplasm
  Function: Catalyzes the condensation of pantoate with beta-alanine in an ATP-dependent reaction via a pantoyl-adenylate intermediate.
